RPL27A (ribosomal protein L27a)
Signalling relations curated in SPIKE. Organism: Homo sapiens.

Member of: Ribosomal proteins (family); 60S ribosomal complex (complex)
Interacts with: RAPGEF4 (IP) [PMID 16713569]; MAP3K14 (Y2H) [PMID 14743216, 17145710]; GRB2 (Y2H) [PMID 17145710]